Gibberellin A34 (cpd08666) in ModelSEED biochemistry

formula C19H23O6, charge -1, mass 347.0; SMILES C=C1C[C@]23C[C@H]1CC[C@H]2[C@@]12C[C@H](O)[C@H](O)[C@](C)(C(=O)O1)[C@H]2[C@@H]3C(=O)[O-]; InChIKey IGZIQAJJXGRAJF-OQAXFVLUSA-M

Synonyms: GA34

KEGG C11868; MetaCyc CPD-6224

Formed in:
- O2 + 2-Oxoglutarate + Gibberellin A4 => CO2 + Succinate + Gibberellin A34 (rxn04211, EC 1.14.11.-, 1.14.11.13)
- O2 + 2-Oxoglutarate + GA4 => CO2 + Succinate + Gibberellin A34 (rxn30877)
- 65 O2 + 84 2-Oxoglutarate + 65 Gibberellin A4 => 65 CO2 + 65 Succinate + 70 Gibberellin A34 (rxn31507)
Consumed in:
- Gibberellin A34 => 3 H+ + Gibberellin A34-catabolite (rxn04215, EC 1.14.11.13)
- S-Adenosyl-L-methionine + Gibberellin A34 <=> S-Adenosyl-homocysteine + GA34 methyl ester (rxn21752, EC 2.1.1.-)
- O2 + 2-Oxoglutarate + Gibberellin A34 => H2O + CO2 + Succinate + H+ + Gibberellin A34-catabolite (rxn23818, EC 1.14.11.-)
- O2 + 2-Oxoglutarate + Gibberellin A34 => CO2 + Succinate + Gibberellin A34-catabolite (rxn30810)